Equation: 2,5-dihydroxybenzoate + H(+) = hydroquinone + CO2
Left side:
- 2,5-dihydroxybenzoate: CHEBI:58044; formula C7H5O4, charge -1; SMILES O=C([O-])c1cc(O)ccc1O
- H(+) [hydron]: CHEBI:15378; formula H, charge 1; SMILES [H+]
Right side:
- hydroquinone: CHEBI:17594; formula C6H6O2, charge 0; SMILES Oc1ccc(O)cc1
- CO2 [carbon dioxide]: CHEBI:16526; formula CO2, charge 0; SMILES O=C=O
Reaction SMILES (left to right): O=C([O-])C1=C(O)C=CC(O)=C1.[H+]>>OC1=CC=C(O)C=C1.O=C=O
Status: approved, chemically balanced.

Literature: PMID:5309907

Enzyme classification: EC 4.1.1.62, gentisate decarboxylase
Gene Ontology function: GO:0047923 gentisate decarboxylase activity
Cross-references: MetaCyc GENTISATE-DECARBOXYLASE-RXN; KEGG R02489
Rhea entry RHEA:21312.
